ibandronic acid
Type: synthetic organic, approved drug

Targets:
- farnesyl diphosphate synthase [Fdps] (inhibitor, inhibition; pIC50 5.1; rat; PMID 18325729)
- farnesyl diphosphate synthase [FDPS] (inhibitor, inhibition, selective; pKi 6.7; human; PMID 18327899)
- squalene synthase [Fdft1] (inhibitor, inhibition; pIC50 6.2; rat; PMID 20299227)